A KEGG ortholog group

Diseases:
- Syndromic intellectual developmental disorder (H02463)

Functional classification:
- KEGG Orthology (KO) > Brite Hierarchies > Protein families: genetic information processing > Membrane trafficking
- Membrane trafficking > SNARE > SNARE associated proteins > Syntaxin-binding proteins

Name of this ortholog: leucine-rich repeat LGI family member 3
KEGG ortholog K19999
Symbol: LGI3

Genes in model organisms:
- Homo sapiens (human): LGI3
- Mus musculus (house mouse): Lgi3
- Rattus norvegicus (rat): Lgi3
- Danio rerio (zebrafish): lgi3

References:
- Okabayashi S and Kimura N. Leucine-rich glioma inactivated 3 is involved in amyloid beta peptide uptake by astrocytes and endocytosis itself. Neuroreport 19:1175-9 (2008) doi:10.1097/WNR.0b013e32830a4cc4
